A KEGG ortholog group

## Reactions catalysed
Chitin + H2O <=> N-Acetyl-D-glucosamine + Chitin (R01206)
Chitin + H2O <=> Chitobiose + Chitin (R02334)

## Pathways
Amino sugar and nucleotide sugar metabolism (map00520)
Metabolic pathways (map01100)
MAPK signaling pathway - plant (map04016)

## Functional classification
Enzymes > 3. Hydrolases > 3.2  Glycosylases > 3.2.1  Glycosidases, i.e. enzymes that hydrolyse O- and S-glycosyl compounds > 3.2.1.14  chitinase

This ortholog is basic endochitinase B.
KEGG ortholog K20547
Symbol: CHIB
EC: 3.2.1.14

## Genes in model organisms
Arabidopsis thaliana (thale cress): HCHIB
Oryza sativa japonica (Japanese rice): cht11, cht12, Cht-2, cht1, Chia1d, CH6, CH16, cht2

## Cross-references
GO: 0004568
CAZy: CBM18 GH19

## References
Chen QG and Bleecker AB. Analysis of ethylene signal-transduction kinetics associated with seedling-growth response and chitinase induction in wild-type and mutant arabidopsis. Plant Physiol 108:597-607 (1995) PMID:7610160
Samac DA et al. Isolation and Characterization of the Genes Encoding Basic and Acidic Chitinase in Arabidopsis thaliana. Plant Physiol 93:907-14 (1990) doi:10.1104/pp.93.3.907
